# Myoblast_fusion
Type: phenotype
Organism: Homo sapiens
Identifier: SIGNOR-PH98

Curated causal relations that act on it:
CAMK2D (Calcium/calmodulin-dependent protein kinase type II subunit delta) up-regulates Myoblast_fusion (phenotype) (indirect).
  Evidence (PMID 19725819; Homo sapiens): In the cytoplasm where the activated CaMKII localises it induces signalling pathways that are mainly involved in mitochondrial biogenesis and expression of contractile protein

IL4 (Interleukin-4) up-regulates Myoblast_fusion (phenotype) (indirect).
  Evidence (PMID 12757709; Mus musculus): These data demonstrate that following myotube formation, myotubes recruit myoblast fusion by secretion of IL-4, leading to muscle growth

MEF2A (Myocyte-specific enhancer factor 2A) up-regulates Myoblast_fusion (phenotype) (indirect).
  Evidence (PMID 19725819; Homo sapiens): In response to increases in intracellular Ca2+ levels, activated CaMKII translocates into the nucleus where it phosphorylates and deactivates HDAC4 which, as a result, dissociates from theDNA-binding domain of MEF2. This dissociation allows MEF2 to bind to its DNA-binding domain to activate transcription of the MEF2-dependent target gene products MyoD and myogenin

MYOF (Myoferlin) up-regulates Myoblast_fusion (phenotype) (indirect).
  Evidence (PMID 23612709; Homo sapiens): Activated NFATc2 stimulates myoblast fusion through the increased production of IL-4 and myoferlin
  Evidence (PMID 16280346; Mus musculus): These data support a role for myoferlin in the maturation of myotubes and the formation of large myotubes that arise from the fusion of myoblasts to multinucleate myotubes

NPNT (Nephronectin) up-regulates Myoblast_fusion (phenotype) (indirect).
  Evidence (PMID 23612709; Homo sapiens): The MEK5-dependent activation of ERK5 promotes binding of the transcription factor SP1 to the promoter of the genes encoding the transcription factors Klf2 and Klf4, leading to their increased abundance. Subsequently, Klf2 and Klf4 bind to the Npnt promoter and induce the production of nephronectin during myoblast fusion

prostaglandin F2alpha (small molecule) up-regulates Myoblast_fusion (phenotype) (indirect).
  Evidence (PMID 20219869; Homo sapiens): Prostaglandins are able to affect muscle cell proliferation (142), differentiation (96) and fusion (141), and can also modulate muscle fiber growth and the synthesis and degradation of proteins in muscle